HMGB1 binding to receptors and activating signal transduction pathway
The Role of High Mobility Group Box 1 in Innate Immunity. Shin-Ae Lee, et al. Yonsei Med J. 2014 Sep 1;55(5):1165-1176. PMC4108799, F3

HMGB1 binding to receptors and activating signal transduction pathway. Interaction of HMGB1 with RAGE, TLR2, TLR4, and TLR9 transduce cellular signals through a common pathway that leads to activation of NF-κB. HMGB1 interaction with LPS, LTA, and CpG enhances TLR4-, TLR2-, and TLR9-mediated signaling, respectively, and further leads to downstream signaling of NF-κB activation and proinflammatory cytokine production. Activated NF-κB gets released from IκB translocates to the nucleus and binds to the DNA in the most abundant form of NF-κB, the p65/p50 heterodimer form. HMGB1 also interacts with CXCL12, which binds to CXCR4 and induces chemotaxis and recruitment of inflammatory cells.

Automatic matches of the figure's words to Homo sapiens gene names (unchecked): HMGB1, LTA, CXCL12, TLR2, TLR4, TIRAP, CXCR4, MYD88, TLR9
